A lipid-related gene of Mus musculus (LIPID MAPS Proteome Database).

EC Number: 5.3.4.1
Catalytic Activity: Catalyzes the rearrangement of -S-S- bonds in proteins.
Ptm: Phosphorylated. {ECO:0000269 Ref.7}.
Similarity: Belongs to the protein disulfide isomerase family. {ECO:0000305}.
Similarity: Contains 2 thioredoxin domains. {ECO:0000255 PROSITE- ProRule:PRU00691}.
Subcellular Location: Endoplasmic reticulum {ECO:0000250}. Endoplasmic reticulum lumen {ECO:0000250}. Melanosome {ECO:0000250}.
Subunit: Subunit of the TAP complex, also known as the peptide loading complex (PLC). Can form disulfide-linked heterodimers with TAPBP. Interacts with ERP27 and CANX (By similarity). Interacts with MZB1 in a calcium-dependent manner. Interacts with SERPINA2 and with the S and Z variants of SERPINA1 (By similarity). {ECO:0000250}.
Tissue Specificity: In caput and cauda epididymal spermatozoa, detected in the acrosome and principal piece (at protein level). {ECO:0000269 PubMed:20400973}.
KEGG pathways: Antigen processing and presentation; Protein processing in endoplasmic reticulum
Reactome pathways: Antigen Presentation: Folding, assembly and peptide loading of class I MHC; ER-Phagosome pathway
GO function: poly(A) RNA binding (IEA); protein disulfide isomerase activity (IBA)
GO process: cell redox homeostasis (IEA); positive regulation of extrinsic apoptotic signaling pathway (IMP); protein folding (IBA); response to endoplasmic reticulum stress (IBA)
GO component: cell surface (IDA); endoplasmic reticulum (IDA); endoplasmic reticulum lumen (TAS); extracellular vesicular exosome (IEA); nucleus (IEA)
Domains: Disulphide_isomerase; Protein disulphide isomerase; Thioredoxin, conserved site; Thioredoxin-like fold; Thioredoxin_domain

Name of this entry: Pdia3, protein disulfide isomerase associated 3 (Mus musculus).